SBML model, repository sybila/biodivine-boolean-models: Orf10 cul2 pathway


Species
- Cul2 ubiquitin ligase_complex: symbol csa5; levels 0-1; hgnc RBX1; hgnc CUL2; hgnc ZYG11B; hgnc ELOB; hgnc ELOC
- Zyg11B:EloBC_complex: symbol csa2; levels 0-1; hgnc ZYG11B; hgnc ELOB; hgnc ELOC
- Cul2 ubiquitin ligase:Orf10_complex: symbol csa35; levels 0-1; hgnc ZYG11B; hgnc ELOB; hgnc ELOC; hgnc RBX1; hgnc CUL2
- Cul2 ubiquitin ligase:substrate_complex_cytosol: symbol csa4; levels 0-1; hgnc ZYG11B; hgnc ELOB; hgnc ELOC; hgnc RBX1; hgnc CUL2
- ELOB:ELOC_complex: symbol csa1; levels 0-1; hgnc ELOB; hgnc ELOC; hgnc HGNC:11619; hgnc HGNC:11617
- NAE:Pevonedistat_complex: symbol csa12; levels 0-1; CHEBI:145535; hgnc NAE1; hgnc UBA3
- Rbx1:Cul2_complex: symbol csa3; levels 0-1; hgnc RBX1; hgnc CUL2; hgnc HGNC:9928; hgnc HGNC:2552
- Cul2 ubiquitin ligase:Orf10:substrate_complex: symbol csa34; levels 0-1; hgnc ZYg11B; hgnc ELOB; hgnc ELOC; hgnc RBX1; hgnc CUL2
- Cul2 ubiquitin ligase:N8:Orf10:E2:substrate-Ub_complex: symbol csa31; levels 0-1; hgnc UBE2; hgnc ZYG11B; hgnc ELOB; hgnc ELOC; hgnc RBX1; hgnc CUL2; hgnc NEDD8
- Cul2 ubiquitin ligase:substrate_complex_cytosol: symbol csa15; levels 0-1; hgnc ZYg11B; hgnc ELOB; hgnc ELOC; hgnc RBX1; hgnc CUL2; hgnc NEDD8
- Cul2 ubiquitin ligase:N8:E2:substrate-Ub_complex: symbol csa18; levels 0-1; hgnc ZYG11B; hgnc UBE2; hgnc ELOB; hgnc ELOC; hgnc RBX1; hgnc CUL2; hgnc NEDD8
- Cul2 ubiquitin ligase:N8:E2-Ub:substrate_complex: symbol csa17; levels 0-1; hgnc ZYG11B; hgnc RBX1; hgnc ELOB; hgnc ELOC; hgnc CUL2; hgnc NEDD8; hgnc UBE2
- Cul2 ubiquitin ligase:N8:substrate-Ub_complex: symbol csa20; levels 0-1; hgnc ZYG11B; hgnc ELOB; hgnc ELOC; hgnc RBX1; hgnc CUL2; hgnc NEDD8
- Cul2 ubiquitin ligase:N8_complex: symbol csa22; levels 0-1; hgnc ZYG11B; hgnc ELOB; hgnc ELOC; hgnc RBX1; hgnc CUL2; hgnc NEDD8
- Cul2 ubiquitin ligase:N8:E2:substrate_complex: symbol csa19; levels 0-1; hgnc ZYG11B; hgnc ELOB; hgnc ELOC; hgnc RBX1; hgnc CUL2; hgnc NEDD8
- Cul2 ubiquitin ligase:N8:Orf10_complex: symbol csa29; levels 0-1; hgnc ZYG11B; hgnc ELOB; hgnc ELOC; hgnc RBX1; hgnc CUL2; hgnc NEDD8
- Cul2 ubiquitin ligase:N8:Orf10:substrate-Ub_complex: symbol csa30; levels 0-1; fixed; hgnc ZYG11B; hgnc ELOB; hgnc ELOC; hgnc RBX1; hgnc CUL2; hgnc NEDD8
- Cul2 ubiquitin ligase:N8:Orf10:E2-Ub:substrate_complex: symbol csa32; levels 0-1; hgnc UBE2; hgnc ZYG11B; hgnc ELOB; hgnc ELOC; hgnc RBX1; hgnc CUL2; hgnc NEDD8
- CSN5_complex: symbol csa23; levels 0-1; fixed
- Cul2 ubiquitin ligase:N8:Orf10:substrate_complex: symbol csa33; levels 0-1; hgnc ZYG11B; hgnc ELOB; hgnc ELOC; hgnc RBX1; hgnc CUL2; hgnc NEDD8
- Cul2 ubiquitin ligase:N8:Orf10:0E2:substrate_complex: symbol csa28; levels 0-1; hgnc ZYG11B; hgnc ELOB; hgnc ELOC; hgnc RBX1; hgnc CUL2; hgnc NEDD8; hgnc UBE2
- UBE2M:NEDD8_complex: symbol csa14; levels 0-1; hgnc UBE2M; hgnc NEDD8; hgnc NAE1; hgnc UBA3; hgnc HGNC:12491
- NAE_complex: symbol csa9; levels 0-1; hgnc NAE1; hgnc UBA3; hgnc HGNC:621; hgnc HGNC:12470
- ELOB_rna: symbol sa9; levels 0-1; fixed; hgnc HGNC:11619
- ELOC_rna: symbol sa10; levels 0-1; fixed; hgnc HGNC:11617
- ZYG11B_rna: symbol sa11; levels 0-1; fixed; hgnc HGNC:25820
- RBX1_rna: symbol sa12; levels 0-1; fixed; hgnc HGNC:9928
- CUL2_rna: symbol sa13; levels 0-1; fixed; hgnc HGNC:2552
- E1_rna: symbol sa14; levels 0-1; fixed; hgnc UBA
- E2_rna: symbol sa15; levels 0-1; fixed; hgnc UBE2
- DUB_rna: symbol sa16; levels 0-1; fixed; hgnc DUB
- ZYG11B: symbol sa19; levels 0-1; hgnc HGNC:25820
- E1: symbol sa22; levels 0-1; hgnc UBA
- E2: symbol sa23; levels 0-1; hgnc UBE2
- DUB: symbol sa24; levels 0-1; hgnc DUB
- E1_ubiquitinated: symbol sa41; levels 0-1; hgnc UBA
- E2_ubiquitinated: symbol sa42; levels 0-1; hgnc UBE2
- Ub_simple_molecule: symbol sa43; levels 0-1; fixed
- ATP_simple_molecule: symbol sa44; levels 0-1; fixed
- AMP_simple_molecule: symbol sa45; levels 0-1
- PPi_simple_molecule: symbol sa46; levels 0-1
- Pevonedistat_drug: symbol sa54; levels 0-1; CHEBI:145535
- Orf10: symbol sa55; levels 0-1
- ubit_traget_cytosol: symbol sa105; levels 0-1
- NEDD8: symbol sa118; levels 0-1; hgnc HGNC:7732
- ubit_traget_ubiquitinated: symbol sa162; levels 0-1
- ubit_traget_cytosol: symbol sa171; levels 0-1
- NEDD8_rna: symbol sa173; levels 0-1; fixed; hgnc HGNC:7732
- NAE1_rna: symbol sa174; levels 0-1; fixed; hgnc HGNC:621
- UBA3_rna: symbol sa175; levels 0-1; fixed; hgnc HGNC:12470
- UBE2M_rna: symbol sa255; levels 0-1; fixed; hgnc HGNC:12491
- Orf10 (+)ss sgmRNA_rna: symbol sa278; levels 0-1; fixed

Logical rules
- Cul2 ubiquitin ligase_complex: level 1 if csa4 = 1 or csa35 = 1 or csa22 = 1 and csa23 = 1 or csa2 = 1 and csa3 = 1; otherwise 0
   inputs: Cul2 ubiquitin ligase:substrate_complex_cytosol (csa4) (activates), Cul2 ubiquitin ligase:Orf10_complex (activates), Cul2 ubiquitin ligase:N8_complex (activates), CSN5_complex (activates), Zyg11B:EloBC_complex (activates), Rbx1:Cul2_complex (activates)
- Zyg11B:EloBC_complex: level 1 if csa5 = 1 or csa1 = 1 and sa19 = 1; otherwise 0
   inputs: Cul2 ubiquitin ligase_complex (activates), ELOB:ELOC_complex (activates), ZYG11B (activates)
- Cul2 ubiquitin ligase:Orf10_complex: level 1 if csa34 = 1 or csa29 = 1 and csa23 = 1 or csa5 = 1 and sa55 = 1; otherwise 0
   inputs: Cul2 ubiquitin ligase:Orf10:substrate_complex (activates), Cul2 ubiquitin ligase:N8:Orf10_complex (activates), CSN5_complex (activates), Cul2 ubiquitin ligase_complex (activates), Orf10 (activates)
   Ref: https://dx.doi.org/10.1101/2020.03.22.002386 Remark: Orf10 might also already bind toZyg11B befpr assembly of the Cul2 ubiquitine ligase
- Cul2 ubiquitin ligase:substrate_complex_cytosol (csa4): level 1 if sa105 = 1 and csa5 = 1; otherwise 0
   inputs: ubit_traget_cytosol (sa105) (activates), Cul2 ubiquitin ligase_complex (activates)
- ELOB:ELOC_complex: level 1 if csa2 = 1 or sa9 = 1 or csa1 = 1 or sa10 = 1 or csa1 = 1; otherwise 0
   inputs: Zyg11B:EloBC_complex (activates), ELOB_rna (activates), ELOB:ELOC_complex (activates), ELOC_rna (activates)
- NAE:Pevonedistat_complex: level 1 if csa9 = 1 and sa54 = 1; otherwise 0
   inputs: NAE_complex (activates), Pevonedistat_drug (activates)
   Ref: https://doi.org/10.1182/blood-2018-02-829051
- Rbx1:Cul2_complex: level 1 if csa5 = 1 or sa12 = 1 or csa3 = 1 or sa13 = 1 or csa3 = 1; otherwise 0
   inputs: Cul2 ubiquitin ligase_complex (activates), RBX1_rna (activates), Rbx1:Cul2_complex (activates), CUL2_rna (activates)
- Cul2 ubiquitin ligase:Orf10:substrate_complex: level 1 if csa35 = 1 and sa105 = 1; otherwise 0
   inputs: Cul2 ubiquitin ligase:Orf10_complex (activates), ubit_traget_cytosol (sa105) (activates)
- Cul2 ubiquitin ligase:N8:Orf10:E2:substrate-Ub_complex: level 1 if csa32 = 1; otherwise 0
   inputs: Cul2 ubiquitin ligase:N8:Orf10:E2-Ub:substrate_complex (activates)
- Cul2 ubiquitin ligase:substrate_complex_cytosol (csa15): level 1 if csa19 = 1 or csa17 = 1 or csa14 = 1 and csa4 = 1; otherwise 0
   inputs: Cul2 ubiquitin ligase:N8:E2:substrate_complex (activates), Cul2 ubiquitin ligase:N8:E2-Ub:substrate_complex (activates), UBE2M:NEDD8_complex (activates), Cul2 ubiquitin ligase:substrate_complex_cytosol (csa4) (activates)
   Ref: (1) Neddylation: https://doi.org/10.1182/blood-2018-02-829051 (2) Ordering of events (here neddylation before E2 binding): https://doi.org/10.1593/neo.06520
- Cul2 ubiquitin ligase:N8:E2:substrate-Ub_complex: level 1 if csa17 = 1; otherwise 0
   inputs: Cul2 ubiquitin ligase:N8:E2-Ub:substrate_complex (activates)
- Cul2 ubiquitin ligase:N8:E2-Ub:substrate_complex: level 1 if csa15 = 1 and sa42 = 1; otherwise 0
   inputs: Cul2 ubiquitin ligase:substrate_complex_cytosol (csa15) (activates), E2_ubiquitinated (activates)
- Cul2 ubiquitin ligase:N8:substrate-Ub_complex: level 1 if csa18 = 1; otherwise 0
   inputs: Cul2 ubiquitin ligase:N8:E2:substrate-Ub_complex (activates)
- Cul2 ubiquitin ligase:N8_complex: level 1 if csa20 = 1; otherwise 0
   inputs: Cul2 ubiquitin ligase:N8:substrate-Ub_complex (activates)
- Cul2 ubiquitin ligase:N8:E2:substrate_complex: level 1 if csa15 = 1 and sa23 = 1; otherwise 0
   inputs: Cul2 ubiquitin ligase:substrate_complex_cytosol (csa15) (activates), E2 (activates)
- Cul2 ubiquitin ligase:N8:Orf10_complex: level 1 if csa30 = 1; otherwise 0
   inputs: Cul2 ubiquitin ligase:N8:Orf10:substrate-Ub_complex (activates)
- Cul2 ubiquitin ligase:N8:Orf10:E2-Ub:substrate_complex: level 1 if csa33 = 1 and sa42 = 1; otherwise 0
   inputs: Cul2 ubiquitin ligase:N8:Orf10:substrate_complex (activates), E2_ubiquitinated (activates)
- Cul2 ubiquitin ligase:N8:Orf10:substrate_complex: level 1 if csa28 = 1 or csa32 = 1 or csa34 = 1 and csa14 = 1; otherwise 0
   inputs: Cul2 ubiquitin ligase:N8:Orf10:0E2:substrate_complex (activates), Cul2 ubiquitin ligase:N8:Orf10:E2-Ub:substrate_complex (activates), Cul2 ubiquitin ligase:Orf10:substrate_complex (activates), UBE2M:NEDD8_complex (activates)
- Cul2 ubiquitin ligase:N8:Orf10:0E2:substrate_complex: level 1 if csa33 = 1 and sa23 = 1; otherwise 0
   inputs: Cul2 ubiquitin ligase:N8:Orf10:substrate_complex (activates), E2 (activates)
- UBE2M:NEDD8_complex: level 1 if sa118 = 1 and csa9 = 1 or sa255 = 1 or csa14 = 1 and csa4 = 1 or csa34 = 1 and csa14 = 1; otherwise 0
   inputs: NEDD8 (activates), NAE_complex (activates), UBE2M_rna (activates), UBE2M:NEDD8_complex (activates), Cul2 ubiquitin ligase:substrate_complex_cytosol (csa4) (activates), Cul2 ubiquitin ligase:Orf10:substrate_complex (activates)
   Ref: https://doi.org/10.1182/blood-2018-02-829051 Ref: https://doi.org/10.1182/blood-2018-02-829051 Ref: (1) Neddylation: https://doi.org/10.1182/blood-2018-02-829051 (2) Ordering of events (here neddylation before E2 binding): https://doi.org/10.1593/neo.06520
- NAE_complex: level 1 if csa12 = 1 or sa174 = 1 or csa9 = 1 or sa175 = 1 or csa9 = 1; otherwise 0
   inputs: NAE:Pevonedistat_complex (activates), NAE1_rna (activates), NAE_complex (activates), UBA3_rna (activates)
   Ref: https://doi.org/10.1182/blood-2018-02-829051
- ZYG11B: level 1 if sa11 = 1 or csa2 = 1; otherwise 0
   inputs: ZYG11B_rna (activates), Zyg11B:EloBC_complex (activates)
- E1: level 1 if sa23 = 1 and sa41 = 1 or sa14 = 1; otherwise 0
   inputs: E2 (activates), E1_ubiquitinated (activates), E1_rna (activates)
- E2: level 1 if sa15 = 1 or csa18 = 1 or csa19 = 1 or csa28 = 1; otherwise 0
   inputs: E2_rna (activates), Cul2 ubiquitin ligase:N8:E2:substrate-Ub_complex (activates), Cul2 ubiquitin ligase:N8:E2:substrate_complex (activates), Cul2 ubiquitin ligase:N8:Orf10:0E2:substrate_complex (activates)
- DUB: level 1 if sa16 = 1; otherwise 0
   inputs: DUB_rna (activates)
- E1_ubiquitinated: level 1 if sa22 = 1 and sa43 = 1 and sa44 = 1; otherwise 0
   inputs: E1 (activates), Ub_simple_molecule (activates), ATP_simple_molecule (activates)
- E2_ubiquitinated: level 1 if sa23 = 1 and sa41 = 1 or csa17 = 1 or csa32 = 1; otherwise 0
   inputs: E2 (activates), E1_ubiquitinated (activates), Cul2 ubiquitin ligase:N8:E2-Ub:substrate_complex (activates), Cul2 ubiquitin ligase:N8:Orf10:E2-Ub:substrate_complex (activates)
- AMP_simple_molecule: level 1 if sa22 = 1 and sa43 = 1 and sa44 = 1; otherwise 0
   inputs: E1 (activates), Ub_simple_molecule (activates), ATP_simple_molecule (activates)
- PPi_simple_molecule: level 1 if sa22 = 1 and sa43 = 1 and sa44 = 1; otherwise 0
   inputs: E1 (activates), Ub_simple_molecule (activates), ATP_simple_molecule (activates)
- Pevonedistat_drug: level 1 if csa12 = 1; otherwise 0
   inputs: NAE:Pevonedistat_complex (activates)
   Ref: https://doi.org/10.1182/blood-2018-02-829051
- Orf10: level 1 if sa278 = 1 or csa35 = 1; otherwise 0
   inputs: Orf10 (+)ss sgmRNA_rna (activates), Cul2 ubiquitin ligase:Orf10_complex (activates)
- ubit_traget_cytosol (sa105): level 1 if csa4 = 1 or csa34 = 1; otherwise 0
   inputs: Cul2 ubiquitin ligase:substrate_complex_cytosol (csa4) (activates), Cul2 ubiquitin ligase:Orf10:substrate_complex (activates)
- NEDD8: level 1 if sa173 = 1; otherwise 0
   inputs: NEDD8_rna (activates)
- ubit_traget_ubiquitinated: level 1 if csa20 = 1 or csa30 = 1; otherwise 0
   inputs: Cul2 ubiquitin ligase:N8:substrate-Ub_complex (activates), Cul2 ubiquitin ligase:N8:Orf10:substrate-Ub_complex (activates)
- ubit_traget_cytosol (sa171): level 1 if sa162 = 1 and sa24 = 1; otherwise 0
   inputs: ubit_traget_ubiquitinated (activates), DUB (activates)